Ras signaling pathway relays growth signals from activated growth factor receptors to the nucleus
An unexpected new role of mutant Ras: perturbation of human embryonic development. Christian P. Kratz, et al. J Mol Med. 2007 Mar;85(3):227-235. PMC1820751, F3

The Ras signaling pathway relays growth signals from activated growth factor receptors to the nucleus. Somatic mutations in several molecules of the pathway have been implicated in cancer. It is now recognized that germline mutations of identical molecules may cause disorders of the Noonan spectrum. A similar version of this figure has been previously published [], republication with permission

Possible Homo sapiens genes, matched automatically to the figure's text: GRB2, NF1, CS, GAB2
Possible Mus musculus genes, matched automatically to the figure's text: ras, Grb2, Nf1, Cs, Gab2
